MNXR146058: 1-phosphatidylinositol-4-phosphate 5-kinase

Reaction: H(+) (MNXM1) + ADP (MNXM40333) + a 1-phosphatidyl-1D-myo-inositol 4,5-bisphosphate (MNXM732416) = ATP (MNXM3) + a 1-phosphatidyl-1D-myo-inositol 4-phosphate (MNXM727358)
Mass and charge balanced.
Compounds:
- H(+) (MNXM1; mnx:PROTON), H, charge 1, SMILES [H+]
- ADP (MNXM40333; chebi:456216), C10H12N5O10P2, charge -3, SMILES NC1=NC=NC2=C1N=CN2[C@@H]1O[C@H](COP(=O)([O-])OP(=O)([O-])[O-])[C@@H](O)[C@H]1O
- a 1-phosphatidyl-1D-myo-inositol 4,5-bisphosphate (MNXM732416; metacycM:PHOSPHATIDYL-MYO-INOSITOL-45-BISPHOSPHA), C11H14O19P3*2, charge -5, SMILES [*]C(=O)OC[C@H](COP(=O)([O-])O[C@@H]1[C@H](O)[C@H](O)[C@@H](OP(=O)([O-])[O-])[C@H](OP(=O)([O-])[O-])[C@H]1O)OC([*])=O
- ATP (MNXM3; chebi:30616), C10H12N5O13P3, charge -4, SMILES NC1=NC=NC2=C1N=CN2[C@@H]1O[C@H](COP(=O)([O-])OP(=O)([O-])OP(=O)([O-])[O-])[C@@H](O)[C@H]1O
- a 1-phosphatidyl-1D-myo-inositol 4-phosphate (MNXM727358; metacycM:CPD-1108), C11H15O16P2*2, charge -3, SMILES [*]C(=O)OC[C@H](COP(=O)([O-])O[C@H]1[C@H](O)[C@@H](O)[C@H](OP(=O)([O-])[O-])[C@@H](O)[C@H]1O)OC([*])=O
EC numbers: 2.7.1.68 (1-phosphatidylinositol-4-phosphate 5-kinase)

The same reaction in each source database:
- MetaCyc 2.7.1.68-RXN: a 1-phosphatidyl-1D-myo-inositol 4-phosphate + ATP => a 1-phosphatidyl-1D-myo-inositol 4,5-bisphosphate + ADP + H+
